A mathematical model (Homo sapiens)

Compartments: compartment_1 (size 1)

Species
- ATIII: initial 3.4e-06; UniProt P01008 SERPINC1
- II: initial 1.4e-06; UniProt P00734 F2
- IIa: initial 1e-09; UniProt P00734 F2
- IIa_ATIII: initial 0; UniProt P00734 F2; UniProt P01008 SERPINC1
- IX: initial 9e-08; UniProt P00740 F9
- IXa: initial 2.1e-10; UniProt P00740 F9
- IXa_ATIII: initial 0; UniProt P00740 F9; UniProt P01008 SERPINC1
- IXa_VIIIa: initial 0; UniProt P00451 F8; UniProt P00740 F9
- IXa_VIIIa_X: initial 0; UniProt P00742 F10; UniProt P00451 F8; UniProt P00740 F9
- TF: initial 0; UniProt P13726 F3
- TFPI: initial 2.5e-09; UniProt P10646 TFPI
- TF_VII: initial 0; UniProt P08709 F7; UniProt P13726 F3
- TF_VIIa: initial 0; UniProt P08709 F7; UniProt P13726 F3
- TF_VIIa_ATIII: initial 0; UniProt P13726 F3; UniProt P08709 F7; UniProt P01008 SERPINC1
- TF_VIIa_IX: initial 0; UniProt P00740 F9; UniProt P08709 F7; UniProt P13726 F3
- TF_VIIa_X: initial 0; UniProt P00742 F10; UniProt P08709 F7; UniProt P13726 F3
- TF_VIIa_Xa: initial 0; UniProt P00742 F10; UniProt P08709 F7; UniProt P13726 F3
- TF_VIIa_Xa_TFPI: initial 0; UniProt P10646 TFPI; UniProt P00742 F10; UniProt P08709 F7; UniProt P13726 F3
- V: initial 2e-08; UniProt P12259 F5
- VII: initial 1e-08; UniProt P08709 F7
- VIII: initial 7e-10; UniProt P00451 F8
- VIIIa: initial 0; UniProt P00451 F8
- VIIIa1_L: initial 0; UniProt P00451 F8
- VIIIa2: initial 0; UniProt P00451 F8
- VIIa: initial 1e-10; UniProt P08709 F7
- Va: initial 0; UniProt P12259 F5
- X: initial 1.6e-07; UniProt P00742 F10
- Xa: initial 9.4e-11; UniProt P00742 F10
- Xa_ATIII: initial 0; UniProt P01008 SERPINC1; UniProt P00742 F10
- Xa_TFPI: initial 0; UniProt P10646 TFPI; UniProt P00742 F10
- Xa_Va: initial 0; UniProt P12259 F5; UniProt P00742 F10
- Xa_Va_II: initial 0; UniProt P00734 F2; UniProt P12259 F5; UniProt P00742 F10
- mIIa: initial 0; UniProt P00734 F2
- mIIa_ATIII: initial 0; UniProt P00734 F2; UniProt P01008 SERPINC1

Reactions
1. R1: TF + VII <=> TF_VII
   rate = compartment_1 * (k2 * TF * VII - k1 * TF_VII)
2. R10: IIa + VIII => IIa + VIIIa
   rate = compartment_1 * k17 * IIa * VIII
3. R11: IXa + VIIIa <=> IXa_VIIIa
   rate = compartment_1 * (k19 * IXa * VIIIa - k18 * IXa_VIIIa)
4. R12: IXa_VIIIa + X <=> IXa_VIIIa_X
   rate = compartment_1 * (k21 * IXa_VIIIa * X - k20 * IXa_VIIIa_X)
5. R12b: IXa_VIIIa_X => IXa_VIIIa + Xa
   rate = compartment_1 * k22 * IXa_VIIIa_X
6. R13: VIIIa <=> VIIIa1_L + VIIIa2
   rate = compartment_1 * (k24 * VIIIa - k23 * VIIIa1_L * VIIIa2)
7. R14: IXa_VIIIa_X => VIIIa1_L + VIIIa2 + X + IXa
   rate = compartment_1 * k25 * IXa_VIIIa_X
8. R15: IXa_VIIIa => VIIIa1_L + VIIIa2 + IXa
   rate = compartment_1 * k25 * IXa_VIIIa
9. R16: IIa + V => IIa + Va
   rate = compartment_1 * k26 * IIa * V
10. R17: Xa + Va <=> Xa_Va
   rate = compartment_1 * (k28 * Xa * Va - k27 * Xa_Va)
11. R18: Xa_Va + II <=> Xa_Va_II
   rate = compartment_1 * (k30 * Xa_Va * II - k29 * Xa_Va_II)
12. R18b: Xa_Va_II => Xa_Va + mIIa
   rate = compartment_1 * k31 * Xa_Va_II
13. R19: mIIa + Xa_Va => IIa + Xa_Va
   rate = compartment_1 * k32 * mIIa * Xa_Va
14. R2: TF + VIIa <=> TF_VIIa
   rate = compartment_1 * (k4 * TF * VIIa - k3 * TF_VIIa)
15. R20: Xa + TFPI <=> Xa_TFPI
   rate = compartment_1 * (k34 * Xa * TFPI - k33 * Xa_TFPI)
16. R21: TF_VIIa_Xa + TFPI <=> TF_VIIa_Xa_TFPI
   rate = compartment_1 * (k36 * TF_VIIa_Xa * TFPI - k35 * TF_VIIa_Xa_TFPI)
17. R22: TF_VIIa + Xa_TFPI => TF_VIIa_Xa_TFPI
   rate = compartment_1 * k37 * TF_VIIa * Xa_TFPI
18. R23: Xa + ATIII => Xa_ATIII
   rate = compartment_1 * k38 * Xa * ATIII
19. R24: mIIa + ATIII => mIIa_ATIII
   rate = compartment_1 * k39 * mIIa * ATIII
20. R25: IXa + ATIII => IXa_ATIII
   rate = compartment_1 * k40 * IXa * ATIII
21. R26: IIa + ATIII => IIa_ATIII
   rate = compartment_1 * k41 * IIa * ATIII
22. R27: TF_VIIa + ATIII => TF_VIIa_ATIII
   rate = compartment_1 * k42 * TF_VIIa * ATIII
23. R28: IXa + X => IXa + Xa
   rate = compartment_1 * k43 * IXa * X
24. R29: mIIa + V => mIIa + Va
   rate = compartment_1 * k44 * mIIa * V
25. R3: TF_VIIa + VII => TF_VIIa + VIIa
   rate = compartment_1 * k5 * TF_VIIa * VII
26. R4: Xa + VII => Xa + VIIa
   rate = compartment_1 * k6 * Xa * VII
27. R5: IIa + VII => IIa + VIIa
   rate = compartment_1 * k7 * IIa * VII
28. R6: TF_VIIa + X <=> TF_VIIa_X
   rate = compartment_1 * (k9 * TF_VIIa * X - k8 * TF_VIIa_X)
29. R6b: TF_VIIa_X => TF_VIIa_Xa
   rate = compartment_1 * k10 * TF_VIIa_X
30. R7: TF_VIIa + Xa <=> TF_VIIa_Xa
   rate = compartment_1 * (k12 * TF_VIIa * Xa - k11 * TF_VIIa_Xa)
31. R8: TF_VIIa + IX <=> TF_VIIa_IX
   rate = compartment_1 * (k14 * TF_VIIa * IX - k13 * TF_VIIa_IX)
32. R8b: TF_VIIa_IX => TF_VIIa + IXa
   rate = compartment_1 * k15 * TF_VIIa_IX
33. R9: Xa + II => Xa + IIa
   rate = compartment_1 * k16 * Xa * II

Rules and equations
- IIa_plus_1_2mIIa = IIa + 1.2 * mIIa

Parameters
k1 = 0.0031; k10 = 6; k11 = 19; k12 = 2.2e+07; k13 = 2.4; k14 = 1e+07; k15 = 1.8; k16 = 7500; k17 = 2e+07; k18 = 0.005; k19 = 1e+07; k2 = 3.2e+06
k20 = 0.001; k21 = 1e+08; k22 = 8.2; k23 = 22000; k24 = 0.006; k25 = 0.001; k26 = 2e+07; k27 = 0.2; k28 = 4e+08; k29 = 103; k3 = 0.0031; k30 = 1e+08
k31 = 63.5; k32 = 1.5e+07; k33 = 0.00036; k34 = 900000; k35 = 0.00011; k36 = 3.2e+08; k37 = 5e+07; k38 = 1500; k39 = 7100; k4 = 2.3e+07; k40 = 490; k41 = 7100
k42 = 230; k43 = 5700; k44 = 3e+06; k5 = 440000; k6 = 1.3e+07; k7 = 23000; k8 = 1.05; k9 = 2.5e+07

This is butenas1 (SBML model, repository ICB-DCM/solverstudy).

Organism: Homo sapiens